EC 2.1.1.344: ornithine lipid N-methyltransferase (BRENDA)
Reaction: 3 S-adenosyl-L-methionine + = 3 S-adenosyl-L-homocysteine +
Synonyms: OL N-methyltransferase, olsG, Sinac 1600

Protein:
- olsG (L0D9B6); Singulisphaera acidiphila, Singulisphaera acidiphila DSM 18658T [Escobedo-Hinojosa 2015]

Natural substrates and products:
- S-adenosyl-L-methionine + an ornithine lipid -> S-adenosyl-L-homocysteine + an N,N,N-trimethylornithine lipid (the enzyme is responsible for the 3-fold methylation of the terminal delta-nitrogen of ornithine lipids); Singulisphaera acidiphila, Singulisphaera acidiphila DSM 18658T [Escobedo-Hinojosa 2015]

Cofactors:
- S-adenosyl-L-methionine (dependent on, 1 mM used in assay conditions); Singulisphaera acidiphila [Escobedo-Hinojosa 2015]

Activators (+):
- Triton X-100; Singulisphaera acidiphila [Escobedo-Hinojosa 2015]

KM:
- 0.0377 mM for an ornithine lipid (at pH 8.0 and 28°C); Singulisphaera acidiphila [Escobedo-Hinojosa 2015]

pH optimum:
- 8; Singulisphaera acidiphila [Escobedo-Hinojosa 2015]

Cloning:
- expressed in Escherichia coli BL21(DE3) cells; Singulisphaera acidiphila [Escobedo-Hinojosa 2015]

Names used:
- OL N-methyltransferase; Singulisphaera acidiphila [Escobedo-Hinojosa 2015]
- olsG (gene name, ornithine lipid synthesis G); Singulisphaera acidiphila [Escobedo-Hinojosa 2015]
- Sinac 1600; Singulisphaera acidiphila [Escobedo-Hinojosa 2015]

References:
[Escobedo-Hinojosa 2015] Escobedo-Hinojosa, W.I.; Vences-Guzman, M.A.; Schubotz, F.; Sandoval-Calderon, M.; Summons, R.E.; Lopez-Lara, I.M.; Geiger, O.; Sohlenkamp, C. OlsG (Sinac_1600) Is an Ornithine Lipid N-Methyltransferase from the Planctomycete Singulisphaera acidiphila (2015), J. Biol. Chem., 290, 15102-15111 .